Biotransformation rule bt0060: vic-Hydroxycarboxyaromatic -> Catechol derivative (EAWAG-BBD)

vic-Aminocarboxyaromatic -> Catechol derivative
Aerobic Likelihood: Likely
EAWAG-BBD Reaction(s):
- 2-Aminobenzoate (Nc1ccccc1C([O-])=O) + NAD(P)H + 2H+ + O2 => Catechol (Oc1ccccc1O) + NAD(P)+ + NH3 + CO2; catalysed by anthranilate 1,2-dioxygenase (EC 1.14.12.1); reference: TANIUCHI H, HATANAKA M, KUNO S, HAYAISHI O, NAKAJIMA M, KURIHARA N. J Biol Chem (1964) 239: 2204-11.
- 1-Hydroxy-2-naphthoate (Oc1c(ccc2ccccc12)C([O-])=O) + O2 + NAD(P)H + 2H+ => 1,2-Dihydroxynaphthalene (Oc1ccc2ccccc2c1O) + NAD(P)+ + H2O + CO2; catalysed by 1-hydroxy-2-naphthoate hydroxylase (EC 1.14.13.-); reference: Kiyohara H, Torigoe S, Kaida N, Asaki T, Iida T, Hayashi H, Takizawa N. J Bacteriol (1994) 176(8): 2439-43.
- 3-Hydroxy-2-naphthoate (Oc1cc2ccccc2cc1C([O-])=O) + 2H+ + 2e- + O2 => 2,3-Dihydroxynaphthalene (Oc1cc2ccccc2cc1O) + H2O + CO2; catalysed by 3-hydroxy-2-naphthoate hydroxylase (EC 1.14.-.-); reference: EVANS WC, FERNLEY HN, GRIFFITHS E. Biochem J (1965) 95: 819-31.
- 4-Hydroxymethylsalicylate (OCc1ccc(C([O-])=O)c(O)c1) + NADH + O2 + 2H+ => 4-Hydroxymethylcatechol (OCc1ccc(O)c(O)c1) + NAD+ + H2O + CO2; catalysed by salicylate hydroxylase (EC 1.14.13.1); reference: Mahajan MC, Phale PS, Vaidyanathan CS. Arch Microbiol (1994) 161(5): 425-33.
- 3-Methylsalicylate (Cc1cccc(C([O-])=O)c1O) + NADH + O2 + H+ => 3-Methylcatechol (Cc1cccc(O)c1O) + NAD+ + H2O + CO2; catalysed by salicylate hydroxylase (EC 1.14.13.1); reference: Mahajan MC, Phale PS, Vaidyanathan CS. Arch Microbiol (1994) 161(5): 425-33.
- 4-Methylsalicylate (Cc1ccc(C([O-])=O)c(O)c1) + NADH + O2 + 2H+ => 4-Methylcatechol (Cc1ccc(O)c(O)c1) + NAD+ + H2O + CO2; catalysed by salicylate hydroxylase (EC 1.14.13.1); reference: Mahajan MC, Phale PS, Vaidyanathan CS. Arch Microbiol (1994) 161(5): 425-33.
- Salicylate (Oc1ccccc1C([O-])=O) + NADH + O2 + 2 H+ => Catechol (Oc1ccccc1O) + NAD+ + H2O + CO2; catalysed by salicylate hydroxylase (EC 1.14.13.1); reference: Suzuki K, Gomi T, Itagaki E. J Biochem (Tokyo) (1991) 109(5): 791-7.
Similarities:
bt0343: p-Hydroxybenzoate derivative --> 1,4-Dihydroxybenzenoid
Enzymes whose known reactions match this rule in silico (enviLink): 3-hydroxy-2-naphthoate hydroxylase (EC 1.14.-.-); anthranilate 1,2-dioxygenase (deaminating, decarboxylating) (EC 1.14.12.1);  (EC 1.14.13.-); salicylate 1-monooxygenase (EC 1.14.13.1); 1-hydroxy-2-naphthoate hydroxylase (EC 1.14.13.135).